A pathway in Homo sapiens.

Interactions (the order is not curated; it follows the arrows of the diagram):
1. [Steroid hormone precursor biosynthesis] -> 17alpha-Hydroxyprogesterone
2. 17alpha-Hydroxyprogesterone => 21-deoxycortisol (catalysed by CYP11B1)
3. 17alpha-Hydroxyprogesterone => 11-deoxycortisol (catalysed by CYP21A2; Rhea 50309; EC: 1.14.14.16)
4. 21-deoxycortisol => 21-Deoxycortisone (catalysed by HSD11B2)
5. 21-Deoxycortisone => 17alpha-hydroxy-5beta-Pregnane-3,11,20-trione (catalysed by AKR1D1)
6. 21-Deoxycortisone => 4-Pregnene-17alpha,20alpha-diol-3,11-dione
7. 21-Deoxycortisone => 21-deoxycortisol (catalysed by HSD11B1; EC:1.1.1.146)
8. 17alpha-hydroxy-5beta-Pregnane-3,11,20-trione => 5beta-Pregnane-3alpha,17alpha-diol-11,20-dione
9. 5beta-Pregnane-3alpha,17alpha-diol-11,20-dione => Pregnanetriolone
10. 4-Pregnene-17alpha,20alpha-diol-3,11-dione => 5beta-Pregnane-17alpha,20alpha-diol-3,11-dione (catalysed by AKR1D1)
11. 5beta-Pregnane-17alpha,20alpha-diol-3,11-dione => Pregnanetriolone
12. 11-deoxycortisol => Cortisol (catalysed by CYP11B1; Rhea 46101)
13. Cortisol => 18-hydroxycortisol (catalysed by CYP11B2)
14. Cortisol => Cortisone (catalysed by HSD11B2; Rhea 68618; EC: 1.1.1.146)
15. Cortisol => 5alpha-Dihydrocortisol (catalysed by (SRD5A2, SRD5A1); EC:1.3.1.22)
16. Cortisol => 5beta-dihydrocortisol (catalysed by AKR1D1; Rhea 46645; EC:1.3.1.3)
17. Cortisol => 20alpha-Hydroxycortisol
18. Cortisol => 20beta-hydroxycortisol (catalysed by CBR1; Rhea 70216; EC:1.1.1.184)
19. Cortisol => 6beta-hydroxycortisol (catalysed by CYP3A4; Rhea 55829; EC:1.14.14.1)
20. 18-hydroxycortisol => 18-oxo-cortisol (catalysed by CYP11B2)
21. 18-oxo-cortisol => 18-oxo-dihydrocortisol (catalysed by AKR1D1; EC:1.3.1.3)
22. 18-oxo-dihydrocortisol => 18-oxo-tetrahydrocortisol
23. Cortisone => Cortisol (catalysed by HSD11B1; Rhea 68617)
24. Cortisone => 4,5beta-Dihydrocortisone (catalysed by AKR1D1; Rhea 14039; EC:1.3.1.3)
25. Cortisone => 20alpha-Dihydrocortisone
26. Cortisone => 20beta-Dihydrocortisone
27. 4,5beta-Dihydrocortisone => Tetrahydrocortisone (catalysed by (AKR1C4, AKR1C2, AKR1C3, AKR1C1); PMID 31362062)
28. Tetrahydrocortisone => beta-cortolonic acid (dashed line)
29. Tetrahydrocortisone => 11-Ketoetiocholanolone (dashed line)
30. Tetrahydrocortisone => Cortolonic acid (dashed line)
31. 20alpha-Dihydrocortisone => 5beta-pregnane-17alpha,20alpha,21-triol-3,11-dione (catalysed by AKR1D1; EC:1.3.1.3)
32. 5beta-pregnane-17alpha,20alpha,21-triol-3,11-dione => alpha-cortolone (catalysed by (AKR1C4, AKR1C2, AKR1C3, AKR1C1))
33. 20beta-Dihydrocortisone => 5beta-pregnane-17alpha,20beta,21-triol-3,11-dione (catalysed by AKR1D1; EC:1.3.1.3)
34. 5beta-pregnane-17alpha,20beta,21-triol-3,11-dione => beta-cortolone (catalysed by (AKR1C4, AKR1C2, AKR1C3, AKR1C1))
35. 5alpha-Dihydrocortisol => 5alpha-Tetrahydrocortisol (catalysed by (AKR1C4, AKR1C2, AKR1C3, AKR1C1))
36. 5beta-dihydrocortisol => Tetrahydrocortisol (catalysed by (AKR1C4, AKR1C2, AKR1C3, AKR1C1))
37. Tetrahydrocortisol => alpha-Cortol
38. Tetrahydrocortisol => 11beta-Hydroxy etiocholanolone (dashed line)
39. Tetrahydrocortisol => Cortolic acid (dashed line)
40. Tetrahydrocortisol => beta-cortolic acid (dashed line)
41. Tetrahydrocortisol => beta-cortol
42. 20alpha-Hydroxycortisol => 5beta-pregnane-11beta,17alpha, 20alpha,21-tetrol-3-one (catalysed by AKR1D1; EC:1.3.1.3)
43. 5beta-pregnane-11beta,17alpha, 20alpha,21-tetrol-3-one => alpha-Cortol (catalysed by (AKR1C4, AKR1C2, AKR1C3, AKR1C1))
44. 20beta-hydroxycortisol => 5beta-pregnane-11beta,17alpha,20beta,21-tetrol-3-one (catalysed by AKR1D1; EC:1.3.1.3)
45. 5beta-pregnane-11beta,17alpha,20beta,21-tetrol-3-one => beta-cortol (catalysed by (AKR1C4, AKR1C2, AKR1C3, AKR1C1))

Genes and proteins (14): AKR1C4, CYP11B2, CYP21A2, AKR1C2, HSD11B2, CYP11B1, HSD11B1, CYP3A4, SRD5A2, CBR1, SRD5A1, AKR1C3, AKR1D1, AKR1C1

Metabolites: 11-Ketoetiocholanolone, Tetrahydrocortisol, beta-cortolonic acid, 18-oxo-tetrahydrocortisol, 4-Pregnene-17alpha,20alpha-diol-3,11-dione, 17alpha-hydroxy-5beta-Pregnane-3,11,20-trione, Cortisol, 11beta-Hydroxy etiocholanolone, 5beta-pregnane-11beta,17alpha, 20alpha,21-tetrol-3-one, 11-deoxycortisol, 5alpha-Tetrahydrocortisol, 5beta-pregnane-11beta,17alpha,20beta,21-tetrol-3-one, 21-deoxycortisol, 5alpha-Dihydrocortisol, 21-Deoxycortisone, 5beta-Pregnane-3alpha,17alpha-diol-11,20-dione, Cortolic acid, 17alpha-Hydroxyprogesterone, 5beta-pregnane-17alpha,20alpha,21-triol-3,11-dione, Pregnanetriolone, Cortolonic acid, 5beta-dihydrocortisol, 4,5beta-Dihydrocortisone, 5beta-pregnane-17alpha,20beta,21-triol-3,11-dione, 5beta-Pregnane-17alpha,20alpha-diol-3,11-dione, Cortisone, 20beta-hydroxycortisol, 20beta-Dihydrocortisone, 20alpha-Dihydrocortisone, 18-oxo-dihydrocortisol, Tetrahydrocortisone, beta-cortolic acid, 18-hydroxycortisol, 18-oxo-cortisol, 6beta-hydroxycortisol, 20alpha-Hydroxycortisol, alpha-cortolone, beta-cortolone, alpha-Cortol, beta-cortol

Pathway name: Glucocorticoid biosynthesis
Organism: Homo sapiens. WikiPathways WP5280.
Classified as: cortisol biosynthetic pathway; classic metabolic pathway; 21-alpha-hydroxylase deficiency pathway; lipid metabolic pathway; glucocorticoid biosynthetic pathway; Conn's syndrome

Glucocorticoid biosynthesis; a very complex multistep process starting from cholesterol in the inner mitochondrial membrane through StAR and StAR-related proteins. Glucocorticoid metabolites are essential in immune system regulation through the glucocorticoid receptor. Most of these compounds are produces in the adrenal gland, however can also be produced in other tissues, e.g. skin, brain, intestine [PMID:32203088].

The pathway knowledge depicted in this model stems from William Griffiths.

Metabolic reactions currently without a Rhea ID have been added in bold to the pathway model.

Linked pathways: Steroid hormone precursor biosynthesis
Diagram labels: 21-hydroxylase deficiency; Primary aldosteronism Glucocorticoid-remediable aldosteronism
Notes on components:
- CYP21A2: According to UniProt, the original geneName (CYP21A1) is only found in Bovin, Rat, Mouse and Pig. NCBI gene lists a Human ortholog, called: CYP21A2. This is linked to a UniProt entry, which details the reactions this protein catalyzes: " Catalyzes the hydroxylation at C-21 of progesterone and 17alpha-hydroxyprogesterone to respectively form 11-deoxycorticosterone and 11-deoxycortisol, intermediate metabolites in the biosynthetic pathway of mineralocorticoids and glucocorticoids (PubMed:25855791, PubMed:10602386, PubMed:16984992, PubMed:22014889, PubMed:27721825)." Source: [https://www.uniprot.org/uniprotkb/P08686/entry]. This information is also reflected in Rhea.
References:
- Schiffer L et al. (2019) Human steroid biosynthesis, metabolism and excretion are differentially reflected by serum and urine steroid metabolomes: A comprehensive review. J Steroid Biochem Mol Biol. PMID 31362062
- Radomir M Slominski et al. (2022) Extra-adrenal glucocorticoid biosynthesis: implications for autoimmune and inflammatory disorders Genes Immun.. PMID 32203088